Organism: Mus musculus

Ligands in cell-cell communication lists:
1. S100a4 (Protein S100-A4): listed by OmniPath ligrecextra

Receptor: Pglyrp1
Protein name: Peptidoglycan recognition protein 1